Protein complexes predicted from mass spectrometry experiments, hu.MAP 3.0, confidence level 1 of 6 (1 is the highest)
Organism: Homo sapiens

Complex 00240.1: NR3C2, CARNMT1, LENG9
Complex 00241.1: CALR, CTSK
Complex 00242.1: CPA6, FBXO15, HINT3
Complex 00243.1: LIN7A, DLG4, APBA1, MITD1
Complex 00244.1: COQ9, PGA4, KITLG, GNL1, RPIA, PHPT1, NTNG1
Complex 00245.1: MAT2A, MAT1A
Complex 00246.1: ZFAND1, CCDC74A
Complex 00247.1: DCAF7, SOWAHA, SOWAHC, ZNF503, HIPK2, C16orf95, ZNF703
Complex 00248.1: LRP3, FUT4
Complex 00249.1: FLOT1, GNAS
Complex 00250.1: FAM163B, QNG1
Complex 00251.1: RAB2A, FAM114A1, RAB2B
Complex 00252.1: HACL2, GBA2
Complex 00253.1: TPD52L2, GABPA, GABPB1, TPD52L3
Complex 00254.1: NOBOX, CCNJ
Complex 00255.1: GGPS1, ZNF625
Complex 00256.1: UHMK1, BEX1
Complex 00257.1: COL4A2, COL4A4, PLOD1, COL14A1, COL4A6
Complex 00258.1: RPP30, ENOX2, ENOX1, POP5
Complex 00259.1: P2RY10, TTI1, CCDC42
Complex 00260.1: FAM20B, ASPHD2, B3GAT2
Complex 00261.1: ACKR3, ATP5F1A, ATP5PO, ATP5MF, ATP5MK
Complex 00262.1: GLRX, AMTN
Complex 00263.1: KCNN4, DCAF8L2
Complex 00264.1: SLC10A7, DPY19L4
Complex 00265.1: RPL19, OASL
Complex 00266.1: RAMP2, SLC25A42
Complex 00267.1: SEC31A, SEC13, SEC16B, SCYL1
Complex 00268.1: TREM1, SPCS1
Complex 00269.1: TMEM47, SLC17A5
Complex 00270.1: CYP4F2, CYP4F8, CYP4F12
Complex 00271.1: DRC10, DRC9
Complex 00272.1: RBM3, KLF13
Complex 00273.1: SLC12A8, SLC27A3
Complex 00274.1: ZNF623, PRKAR1B
Complex 00275.1: COL9A1, CORO6, PPP1R12C
Complex 00276.1: RFX1, RFX2
Complex 00277.1: DGCR6, REXO1
Complex 00278.1: RTN1, DYRK2
Complex 00279.1: NKX2-5, ARHGAP27, ARHGAP12, SHANK3, PRR12
